Organism: Homo sapiens
Source: DIANA-TarBase

Experimentally supported targets (22):
ACIN1, ACKR3, CLTA, ELF1, FLNA, FMNL2, HSPA9, HTT, IFT70B, MYO9B, NCOR2, PPFIBP1, PTPRF, SEC24C, SLC44A2, TAGLN2, TMED4, TRAK2, TRMT5, UBR4, VAMP5, ZNF217

microRNA: hsa-miR-887-3p
